Organism: Shewanella woodyi (strain ATCC 51908 / MS32)

Sub-pathway: pyridoxine 5'-phosphate from D-erythrose 4-phosphate
Step 2 of 5: Erythronate-4-phosphate dehydrogenase, gene pdxB (Swoo_2987), UniProt B1KKP1, EC 1.1.1.290
  4-phospho-D-erythronate + NAD(+) = (R)-3-hydroxy-2-oxo-4-phosphooxybutanoate + NADH + H(+) [RHEA:18829]
  Location: Cytoplasm
  Evidence for the pathway: by sequence model
Step 3 of 5: Phosphoserine aminotransferase, gene serC (Swoo_2307), UniProt B1KF45, EC 2.6.1.52
  O-phospho-L-serine + 2-oxoglutarate = 3-phosphooxypyruvate + L-glutamate [RHEA:14329]
  4-(phosphooxy)-L-threonine + 2-oxoglutarate = (R)-3-hydroxy-2-oxo-4-phosphooxybutanoate + L-glutamate [RHEA:16573]
  Cofactors: pyridoxal 5'-phosphate
  Location: Cytoplasm
  Evidence for the pathway: by sequence model

Pathway: pyridoxine 5'-phosphate biosynthesis (cofactor biosynthesis) in Shewanella woodyi (strain ATCC 51908 / MS32).
